adenosine 3'-phosphate-5'-phosphate
Sus scrofa, Comparative Toxicogenomics Database, MeSH C010840

Effects on cell and tissue processes:
- [deoxynivalenol affects regulation of cellular metabolic process] which results in increased abundance of adenosine 3'-phosphate-5'-phosphate, in Intestinal Mucosa, Cell Line (PMID 35307453)
